pparda (ZFIN:ZDB-GENE-990415-212)
GO-CAM causal activity model. Organism: Danio rerio.

Annotated activities:
- pparda acts causally upstream of or within response to activity [PMID 16990399]
- pparda acts causally upstream of or within neural crest cell development [PMID 27979767]
- pparda has sequence-specific DNA binding [PMID 27979767]
Other statements:
- pparda (located in chromatin) [PMID 27979767]